Egtazic Acid
Bos taurus, Comparative Toxicogenomics Database, MeSH D004533

Interactions in context:
- Egtazic Acid inhibits the reaction [Calcium promotes the reaction [alpha-latrotoxin binds to NRXN1 protein]] (PMID 7592578)
- Egtazic Acid inhibits the reaction [Calcium promotes the reaction [black widow spider venom binds to NRXN1 protein]] (PMID 7592578)

Effects on cell and tissue processes:
- Calcium Chloride inhibits the reaction [[Calcium deficiency co-treated with Egtazic Acid] inhibits the reaction [ADCYAP1 protein modified form results in increased positive regulation of cytosolic calcium ion concentration]], in Adrenal Medulla, Chromaffin Cells, Cells, Cultured (PMID 12183654)
- Calcium Chloride inhibits the reaction [[Calcium deficiency co-treated with Egtazic Acid] inhibits the reaction [KNG1 protein modified form results in increased positive regulation of cytosolic calcium ion concentration]], in Adrenal Medulla, Chromaffin Cells, Cells, Cultured (PMID 12183654)
- [Calcium deficiency co-treated with Egtazic Acid] inhibits the reaction [ADCYAP1 protein modified form results in increased positive regulation of cytosolic calcium ion concentration], in Adrenal Medulla, Chromaffin Cells, Cells, Cultured (PMID 12183654)
- [Calcium deficiency co-treated with Egtazic Acid] inhibits the reaction [KNG1 protein modified form results in increased positive regulation of cytosolic calcium ion concentration], in Adrenal Medulla, Chromaffin Cells, Cells, Cultured (PMID 12183654)
